Graphical abstract
PMC11820142

Automatic matches of the figure's words to Homo sapiens gene names (unchecked): IL1R1, MYD88, IRAK1, IRAK4, TRAF6, RHOA, ROCK1, ROCK2, ACE2
